miR-24 and miR-122 Negatively Regulate the Transforming Growth FactorB/Smad Signaling Pathway in Skeletal Muscle Fibrosis
miR-24 and miR-122 Negatively Regulate the Transforming Growth Factor-β/Smad Signaling Pathway in Skeletal Muscle Fibrosis. Yaying Sun, et al. Mol Ther Nucleic Acids. 2018 Jun 1;11:528-537. PMC5992481, Figure 5

Diagram of the Inhibitory Role of miR-24 and miR-122 in the TGF-β/Smad Signaling Pathway in Skeletal Muscle Fibrosis after ContusionAfter Smad4 translocates into nucleus, it inhibits the expression of miR-24 and miR-122 expression, which correspondingly prohibits the expression of Smad2 and Tgfbr2 in the cytoplasm.

Candidate Homo sapiens genes, from OCR of the figure and alias matching: TGFBR1, TGFBR2, SMAD2, SMAD3, SMAD4
